Organism: Phocaeicola vulgatus (strain ATCC 8482 / DSM 1447 / JCM 5826 / CCUG 4940 / NBRC 14291 / NCTC 11154) (Bacteroides vulgatus)

Sub-pathway: CMP-3-deoxy-D-manno-octulosonate from 3-deoxy-D-manno-octulosonate and CTP
Step 1 of 1: 3-deoxy-manno-octulosonate cytidylyltransferase, gene kdsB (BVU_3328), UniProt A6L5J0, EC 2.7.7.38
  3-deoxy-alpha-D-manno-oct-2-ulosonate + CTP = CMP-3-deoxy-beta-D-manno-octulosonate + diphosphate [RHEA:23448]
  Location: Cytoplasm
  Function: Activates KDO (a required 8-carbon sugar) for incorporation into bacterial lipopolysaccharide in Gram-negative bacteria.
  Evidence for the pathway: by sequence model

Pathway: CMP-3-deoxy-D-manno-octulosonate biosynthesis (nucleotide-sugar biosynthesis) in Phocaeicola vulgatus (strain ATCC 8482 / DSM 1447 / JCM 5826 / CCUG 4940 / NBRC 14291 / NCTC 11154) (Bacteroides vulgatus).
